Caption: The network analysis of the differentially expressed metabolites in the sepsis group. CP represents the signal pathway; red nodes represent the increased metabolites in sepsis; and green nodes represent the decreased metabolites in sepsis. Black solid lines represent direct connections, and black dotted lines represent indirect associations
Paper: Serum metabolite profiling reveals metabolic characteristics of sepsis patients using LC/MS-based metabolic profiles: a cross-sectional study. Jinliang Peng, et al. BMC Med Genomics. 2023;16:224. PMC10521453, F4
Pathway figure: Serum metabolite profiling reveals metabolic characteristics of sepsis patients using LC/MS-based metabolic profiles: a cross-sectional study
